Reaction: H2O + Phosphoprotein <-> Phosphate + Protein (SABIO-RK)
KEGG Reaction: R00164
MetaNetX Reaction: MNXR146868

Homo sapiens: Phosphoric monoester hydrolases (EC 3.1.3), PTPN7 (P35236), Mapk14 (P47811). Source: Enzymatic activity and substrate specificity of mitogen-activated protein kinase p38alpha in different phosphorylation states (PMID 18669639).
  - H2O + Phosphoprotein => Protein + Phosphate; recombinant; pH 7, 25 °C; concentration(Phosphoprotein) 0 to 1e-05 M, kcat 0.27 ± 0.01 s^-1, Km(Phosphoprotein) 2.37e-06 ± 3.3e-07 M, kcat/Km(Phosphoprotein) 1.14e+05 ± 2.2e+04 M^-1 s^-1, concentration(unknown compound) 5e-08 M
Homo sapiens: Phosphoric monoester hydrolases (EC 3.1.3), PPM1A (P35813), Mapk14 (P47811). Source: Enzymatic activity and substrate specificity of mitogen-activated protein kinase p38alpha in different phosphorylation states (PMID 18669639).
  - Phosphoprotein + H2O => Protein + Phosphate; recombinant; pH 7, 25 °C; kcat 2.75 ± 0.31 s^-1, kcat/Km(Phosphoprotein) 1.77e+05 ± 4.7e+04 M^-1 s^-1, Km(Phosphoprotein) 1.55e-05 ± 2.4e-06 M
Homo sapiens: Phosphoric monoester hydrolases (EC 3.1.3), Mapk14 (P47811), PTPN7 (P35236). Source: Enzymatic activity and substrate specificity of mitogen-activated protein kinase p38alpha in different phosphorylation states (PMID 18669639).
  - H2O + Phosphoprotein => Phosphate + Protein; recombinant; pH 7, 25 °C; Km(Phosphoprotein) 2.86e-06 ± 2.7e-07 M, concentration(unknown compound) 5e-08 M, kcat 0.86 ± 0.03 s^-1, concentration(Phosphoprotein) 0 to 1e-05 M, kcat/Km(Phosphoprotein) 3e+05 ± 4e+04 M^-1 s^-1
  - H2O + Phosphoprotein => Phosphate + Protein
Homo sapiens: Phosphoric monoester hydrolases (EC 3.1.3), Mapk14 (P47811), PPM1A (P35813). Source: Enzymatic activity and substrate specificity of mitogen-activated protein kinase p38alpha in different phosphorylation states (PMID 18669639).
  - H2O + Phosphoprotein => Protein + Phosphate
Homo sapiens: Phosphoric monoester hydrolases (EC 3.1.3), Mapk14 (P47811), DUSP10 (Q9Y6W6). Source: Enzymatic activity and substrate specificity of mitogen-activated protein kinase p38alpha in different phosphorylation states (PMID 18669639).
  - Phosphoprotein + H2O => Phosphate + Protein; recombinant; pH 7, 25 °C; kcat 0.42 ± 0.02 s^-1, concentration(unknown compound) 4.3e-08 M, kcat/Km(Phosphoprotein) 1.28e+06 ± 2.1e+05 M^-1 s^-1, concentration(Phosphoprotein) 0 to 1.2e-06 M, Km(Phosphoprotein) 3.3e-07 ± 4e-08 M
  - Phosphoprotein + H2O => Protein + Phosphate
Homo sapiens: Phosphoric monoester hydrolases (EC 3.1.3), DUSP10 (Q9Y6W6), Mapk14 (P47811). Source: Enzymatic activity and substrate specificity of mitogen-activated protein kinase p38alpha in different phosphorylation states (PMID 18669639).
  - H2O + Phosphoprotein => Protein + Phosphate; recombinant; pH 7, 25 °C; kcat/Km(Phosphoprotein) 4.01e+06 ± 4.2e+05 M^-1 s^-1, concentration(Phosphoprotein) 0 to 1.2e-06 M, concentration(unknown compound) 4.3e-08 M, Km(Phosphoprotein) 1.4e-07 ± 4e-08 M, kcat 0.55 ± 0.01 s^-1
  - H2O + Phosphoprotein => Protein + Phosphate; recombinant; pH 7, 25 °C; concentration(unknown compound) 4.3e-08 M, kcat/Km(Phosphoprotein) 1.69e+06 ± 1.6e+05 M^-1 s^-1, concentration(Phosphoprotein) 0 to 1.2e-06 M, kcat 0.78 ± 0.02 s^-1, Km(Phosphoprotein) 4.6e-07 ± 3.2e-08 M
  - Phosphoprotein + H2O => Phosphate + Protein
Rattus norvegicus: phosphoprotein phosphatase (EC 3.1.3.16). Source: The catalytically active domain in the A subunit of calcineurin (PMID 14669985).
  - Phosphoprotein + H2O => Protein + Phosphate; Km(Phosphoprotein) 2.1e-05 M, kcat 0.49 s^-1, Vmax 1.183e-05 mol s^-1 g^-1, kcat/Km(Phosphoprotein) 2.429e+04 M^-1 s^-1, concentration(Phosphoprotein) 5e-06 to 6e-05 M